creatine biosynthesis (MetaCyc pathway; reactions matched in BKMS-react)

- guanidinoacetate N-methyltransferase (EC 2.1.1.2) [Homo sapiens GAMT; Mus musculus Gamt]: S-adenosyl-L-methionine + guanidinoacetate = S-adenosyl-L-homocysteine + creatine
   note: natural substrates
   ids: KEGG R01883; MetaCyc GUANIDINOACETATE-N-METHYLTRANSFERASE-RXN; SABIO-RK 1943; BRENDA BR43886
- glycine amidinotransferase (EC 2.1.4.1) [Homo sapiens GATM; Mus musculus Gatm]: L-arginine + glycine = L-ornithine + guanidinoacetate
   note: natural substrates
   ids: KEGG R00565; MetaCyc GLYCINE-AMIDINOTRANSFERASE-RXN; SABIO-RK 975; BRENDA BR43955
Gene names in square brackets are Swiss-Prot proteins with that EC number.